sulforaphane
Danio rerio, Comparative Toxicogenomics Database, MeSH C016766

Sulforaphane results in increased expression of mRNA:
- abcc2, gclc, gstp1.2 (PMID 27306194)
- prdx1, s100z (PMID 23174481)

Interactions in context:
- sulforaphane promotes the reaction [Cadmium Chloride results in increased expression of GCLC mRNA] (PMID 23174481)
- sulforaphane inhibits the reaction [NFE2L2A protein affects the reaction [perfluorooctane sulfonic acid results in increased expression of HMOX1 mRNA]] (PMID 20200220)
- sulforaphane promotes the reaction [Cadmium Chloride results in increased expression of HMOX1 mRNA] (PMID 23174481)
- sulforaphane promotes the reaction [perfluorooctane sulfonic acid results in increased expression of HMOX1 mRNA] (PMID 20200220)
- sulforaphane promotes the reaction [perfluorooctane sulfonic acid results in increased expression of MAPK14B mRNA] (PMID 20200220)
- sulforaphane promotes the reaction [perfluorooctane sulfonic acid results in increased expression of MAPK8 mRNA] (PMID 20200220)
- sulforaphane promotes the reaction [NFE2L2A protein results in decreased susceptibility to sodium arsenite] (PMID 27306194)
- sulforaphane promotes the reaction [perfluorooctane sulfonic acid results in increased expression of NFE2L2A mRNA] (PMID 20200220)
- sulforaphane promotes the reaction [Cadmium Chloride results in increased expression of PRDX1 mRNA] (PMID 23174481)
- Cadmium Chloride affects the reaction [sulforaphane results in increased expression of S100Z mRNA] (PMID 23174481)
